# FGF12
Type: protein
Organism: Homo sapiens
Identifier: P61328
Protein name: Fibroblast growth factor 12

Targets:
- FGF12 down-regulates the activity of SCN10A by binding. PMID 20679355
- FGF12 down-regulates the activity of SCN11A by binding. PMID 20679355
- FGF12 down-regulates the activity of SCN1A by binding. PMID 20679355
- FGF12 down-regulates the activity of SCN2A by binding. PMID 20679355
- FGF12 down-regulates the activity of SCN3A by binding. PMID 20679355
- FGF12 down-regulates the activity of SCN4A by binding. PMID 20679355
- FGF12 down-regulates the activity of SCN5A by binding. PMID 20679355
- FGF12 down-regulates the activity of SCN8A by binding. PMID 20679355
- FGF12 down-regulates the activity of SCN9A by binding. PMID 20679355